Relations of Homo sapiens USP14 in PhosphoSitePlus, through Pathway Commons

USP14 has its phosphorylation controlled by AKT1 [PMID 23186163, 26523394]; CDK1 [PMID 18234856, 20068231, 21712546, 21983960, 23312004, 24275569 and 3 more].